Organism: Homo sapiens
Source: UniProt family, family

Members (6):
CCN1, CCN2, CCN3, CCN4, CCN5, CCN6

Category: CCN